# SPy1285 regulon

Organism: Streptococcus gallolyticus UCN34
Source: RegPrecise 3
Regulator type: Transcription factor
Regulation mode: repressor
Size: 9 genes in 3 operons
Method: comparative genomics reconstruction; positions are relative to the first gene's start codon

Regulated operons:
Operon SAG0279-SAG0280-SAG0281
  Site: TTGTGTTACTTTAATAGTACAA at -43 (score 5.7)
  SAG0279 (GALLO_0401): hypothetical protein
  SAG0280 (GALLO_0402): ABC-type multidrug transport system, ATPase component
  SAG0281 (GALLO_0403): ABC transporter permease protein
Operon SPy1285-SPy1286-SPy1287
  Site: CTGTACCATTTATGTAGTACAA at -57 (score 6.1)
  SPy1285 (GALLO_0987): Predicted transcriptional regulator, GntR family
  SPy1286 (GALLO_0986): Predicted ABC transporter, ATP-binding protein 1
  SPy1287 (GALLO_0985): Predicted ABC transporter, ATP-binding protein 2
Operon SPy0836-SPy0837-SPy0838
  Site: TTGTCTTATCGCAACAATACAA at -48 (score 5.6)
  SPy0836 (GALLO_1332): Predicted ABC transporter, periplasmic protein
  SPy0837 (GALLO_1331): Predicted ABC transporter, ATP-binding protein
  SPy0838 (GALLO_1330): Predicted ABC transporter, permease protein

Biological process: Transport
Regulator family: GntR/Others
Regulator locus tag: GALLO_0987
Regulog: SPy1285 - Streptococcaceae
